T-box(Phe) regulon
Roseiflexus castenholzii DSM 13941, RegPrecise 3

Biological process: Amino acid metabolism
Effector: Phe-tRNA
Regulator family: RF00230
Regulog: T-box(Phe) - Chloroflexia
Regulator type: RNA regulatory element
Size: 3 genes in 1 operons
Method: comparative genomics reconstruction; positions are relative to the first gene's start codon

Regulated operons:
- pheS-PF02366-pheT. Element: CGCAGGCTATGACGA... at -297 (score 62.5). Genes: pheS (Rcas_1438): Phenylalanyl-tRNA synthetase alpha chain (EC 6.1.1.20); PF02366 (Rcas_1439): hypothetical protein; pheT (Rcas_1440): Phenylalanyl-tRNA synthetase beta chain (EC 6.1.1.20).
